Ortholog: dimethylglycine dehydrogenase
KEGG ortholog K00315
Symbol: DMGDH
EC: 1.5.8.4

[Reactions catalysed]
* N,N-Dimethylglycine + Tetrahydrofolate + Electron-transferring flavoprotein <=> Sarcosine + 5,10-Methylenetetrahydrofolate + Reduced electron-transferring flavoprotein (R01565)

[Pathways]
* Glycine, serine and threonine metabolism (map00260)
* One carbon pool by folate (map00670)
* Metabolic pathways (map01100)

[Modules]
* Betaine metabolism, animals, betaine => glycine (M00974)
* Betaine degradation, bacteria, betaine => pyruvate (M00975)

[Diseases]
* Dimethylglycine dehydrogenase deficiency (H01003)

[Functional classification]
* Enzymes > 1. Oxidoreductases > 1.5  Acting on the CH-NH group of donors > 1.5.8  With a flavin or flavoprotein as acceptor > 1.5.8.4  dimethylglycine dehydrogenase

[Genes in model organisms]
* Homo sapiens (human): DMGDH
* Mus musculus (house mouse): Dmgdh
* Caenorhabditis elegans (nematode): Y37E3.17
* Rattus norvegicus (rat): Dmgdh
* Danio rerio (zebrafish): dmgdh

[Cross-references]
* COG: COG0404 COG0665
* GO: 0047865

[References]
* Brizio C et al. Over-expression in Escherichia coli, functional characterization and refolding of rat dimethylglycine dehydrogenase. Protein Expr Purif 37:434-42 (2004) doi:10.1016/j.pep.2004.06.011
